6-Oxohexanoate (cpd03640) in ModelSEED biochemistry

formula C6H9O3, charge -1, mass 129.0; SMILES O=CCCCCC(=O)[O-]; InChIKey PNPPVRALIYXJBW-UHFFFAOYSA-M

Synonyms: 6-Oxohexanoic acid; 6-ketohexanoate; 6-ketohexanoic acid; 6-oxohexanoic acid; Adipate semialdehyde; Hexan-1-one-6-carboxylate; adipate semialdehyde

KEGG C06102; MetaCyc 6-OXO-HEXANOATE; ChEBI 18322

Formed in:
- 2-Oxepanone => 6-Oxohexanoate (rxn02664)
- NADP + Hexan-1-ol-6-oate <=> NADPH + 6-Oxohexanoate (rxn03454)
- NADP + 6-Hydroxyhexanoate <=> NADPH + H+ + 6-Oxohexanoate (rxn03546, EC 1.1.1.2)
- NAD + 6-Hydroxyhexanoate <=> NADH + H+ + 6-Oxohexanoate (rxn03595, EC 1.1.1.258)
- 2-Oxoglutarate + Epsilcapramine <=> L-Glutamate + 6-Oxohexanoate (rxn03797, EC 2.6.1.-, 2.6.1.af)
- 6-Hydroxyhexan-6-olide => H+ + 6-Oxohexanoate (rxn12004)
- NADPH + O2 + 2-Hydroxycyclohexan-1-one => H2O + NADP + 6-Oxohexanoate (rxn50165)
- H2O + O2 + N-(1-deoxy-D-fructos-1-yl)-6-aminohexanoate => H2O2 + H+ + 6-Oxohexanoate + (1-deoxy-D-fructos-1-yl)amine (rxn58604)
Consumed in:
- H2O + NADP + 6-Oxohexanoate => NADPH + 2 H+ + Adipate (rxn03455, EC 1.2.1.4, 1.2.1.63)
- H+ + 6-Oxohexanoate <=> H2O + Cyclohexan-1,2-dione (rxn03456, EC 3.7.1.11)
- 6-Oxohexanoate + (1-deoxy-D-fructos-1-yl)amine => H2O + (6E)-6-{[(3S,4R,5R)-3,4,5,6-tetrahydroxy-2-oxohexyl]imino}hexanoate (rxn57324)